NAD(+) biosynthesis in Dehalococcoides mccartyi (strain ATCC BAA-2100 / JCM 16839 / KCTC 5957 / BAV1)

Class: Cofactor biosynthesis

Sub-pathway: deamido-NAD(+) from nicotinate D-ribonucleotide
Step 1 of 1: Probable nicotinate-nucleotide adenylyltransferase, gene nadD (DehaBAV1_0003), UniProt A5FP50, EC 2.7.7.18
  nicotinate beta-D-ribonucleotide + ATP + H(+) = deamido-NAD(+) + diphosphate [RHEA:22860]
  Function: Catalyzes the reversible adenylation of nicotinate mononucleotide (NaMN) to nicotinic acid adenine dinucleotide (NaAD).
  Evidence for the pathway: by sequence model

Sub-pathway: quinolinate from iminoaspartate
Step 1 of 1: Quinolinate synthase, gene nadA (DehaBAV1_1338), UniProt A5FPF7, EC 2.5.1.72
  iminosuccinate + dihydroxyacetone phosphate => quinolinate + phosphate + 2 H2O + H(+) [RHEA:25888]
  Cofactors: [4Fe-4S] cluster
  Location: Cytoplasm
  Function: Catalyzes the condensation of iminoaspartate with dihydroxyacetone phosphate to form quinolinate.
  Evidence for the pathway: by sequence model
